HNRNPL (Homo sapiens): relations recorded in PhosphoSitePlus

HNRNPL has its phosphorylation controlled by CAMK4 [PMID 20562096, 21406692, 22570490, 23186163].